A KEGG ortholog group

Functional classification:
  KEGG Orthology (KO) > Brite Hierarchies > Protein families: signaling and cellular processes > Transporters
  Transporters > ABC transporters, prokaryotic type > Metallic cation, iron-siderophore and vitamin B12 transporters > Iron-siderophore transporter

This ortholog is iron-siderophore transport system substrate-binding protein.
KEGG ortholog K25282
Symbol: yclQ, ceuA

Genes in model organisms:
  Bacillus subtilis subsp. subtilis 168: yclQ

Cross-references:
  COG: COG4607
  TC: 3.A.1.14

References:
  Zawadzka AM et al. Characterization of a Bacillus subtilis transporter for petrobactin, an anthrax stealth siderophore. Proc Natl Acad Sci U S A 106:21854-9 (2009) doi:10.1073/pnas.0904793106
  Raines DJ et al. Bacteria in an intense competition for iron: Key component of the Campylobacter jejuni iron uptake system scavenges enterobactin hydrolysis product. Proc Natl Acad Sci U S A 113:5850-5 (2016) doi:10.1073/pnas.1520829113
